4-Amino-4-deoxy-L-arabinose modified core oligosaccharide lipid A (cpd15392) in ModelSEED biochemistry

formula C167H293N3O92P4, charge -8, mass 4303.0; SMILES CCCCCCCCCCCCCC(=O)O[C@H](CCCCCCCCCCC)CC(=O)O[C@@H]1[C@@H](NC(=O)C[C@@H](CCCCCCCCCCC)OC(=O)CCCCCCCCCCC)[C@H](OC[C@H]2O[C@H](OP(=O)([O-])[O-])[C@H](NC(=O)C[C@H](O)CCCCCCCCCCC)[C@@H](OC(=O)C[C@H](O)CCCCCCCCCCC)[C@@H]2O)O[C@H](CO[C@]2(C(=O)[O-])C[C@@H](O[C@]3(C(=O)[O-])C[C@@H](O)[C@@H](O)[C@@H]([C@H](O)CO)O3)[C@@H](O[C@H]3O[C@H]([C@@H](O)CO)[C@@H](OP(=O)([O-])[O-])[C@H](O[C@@H]4O[C@H]([C@H](O)CO[C@H]5O[C@H]([C@@H](O)CO)[C@@H](O)[C@H](O)[C@@H]5O)[C@@H](OP(=O)([O-])[O-])[C@H](O[C@H]5O[C@H](CO[C@H]6O[C@H](CO)[C@H](O)[C@H](O)[C@H]6O)[C@@H](O)[C@H](O[C@H]6O[C@H](CO)[C@@H](O)[C@H](O)[C@H]6O[C@H]6O[C@H](CO[C@H]7OC([C@@H](O)CO)[C@@H](O)[C@H](O)[C@@H]7O)[C@@H](O)[C@H](O)[C@H]6O)[C@H]5O)[C@@H]4O)[C@@H]3O)[C@@H]([C@H](O)CO)O2)[C@H]1OP(=O)([O-])O[C@H]1OC[C@H]([NH3+])[C@H](O)[C@H]1O; InChIKey BIMZBRJXERRTKJ-IXLZYMIMSA-F

MetaCyc CPD0-2293; BiGG acolipa

Formed in:
- 4-Amino-4-deoxy-L-arabinose modified core oligosaccharide lipid A [outside] <=> 4-Amino-4-deoxy-L-arabinose modified core oligosaccharide lipid A [inside] (rxn08056)
- core oligosaccharide lipid A + undecaprenyl phosphate-4-amino-4-deoxy-L-arabinose <=> 2 H+ + Undecaprenylphosphate + 4-Amino-4-deoxy-L-arabinose modified core oligosaccharide lipid A (rxn08772)